# ORMDL1
Organism: Homo sapiens
Identifier: Q9P0S3
Protein name: ORM1-like protein 1

Regulation collected from pathway and interaction resources:
1. AR (Androgen receptor) regulates transcription of ORMDL1 [HTRIdb; PMID 20610535]
2. FOXP3 (Forkhead box protein P3) regulates transcription of ORMDL1 [HTRIdb; PMID 20554955]
3. HIF1A (Hypoxia-inducible factor 1-alpha) regulates transcription of ORMDL1 [HTRIdb; PMID 19828020]

Intercellular roles and location: intracellular, transmembrane